Mithramycin DK
KEGG compound C18711

[Properties]
* Formula: C52H74O24
* Exact mass: 1082.4570
* Mol weight: 1083.13

[Reactions]
* Premithramycin B + NADPH + H+ + Oxygen <=> Mithramycin DK + NADP+ + CO2 (R09353, EC 1.14.13.-)
* Mithramycin DK <=> Mithramycin (R09354)

[Pathways]
* Biosynthesis of type II polyketide products (map01057)
* Metabolic pathways (map01100)
* Biosynthesis of secondary metabolites (map01110)

[Modules]
* Mithramycin biosynthesis, 4-demethylpremithramycinone => mithramycin (M00782)

[Classification]
* Lipids > PK  Polyketides > PK13 Aromatic polyketides > PK1312 Other aromatic polyketides

[Cross-references]
* PubChem: 124489385
